MNXR198746: ethylenediaminetetraacetate,FMNH2:O2 oxidoreductase (glyoxylate-forming)

Reaction: FMNH2 + EDTA + H(+) + O2 = FMN + ethylenediaminetriacetate + glyoxylate + H2O
Mass and charge balanced.
Compounds:
- FMNH2 (MNXM1107623; chebi:57618), C17H21N4O9P, charge -2, SMILES CC1=C(C)C=C2C(=C1)NC1=C(NC(=O)NC1=O)N2C[C@H](O)[C@H](O)[C@H](O)COP(=O)([O-])[O-]
- EDTA (MNXM155656; chebi:64755), C10H14N2O8, charge -2, SMILES O=C([O-])C[NH+](CC[NH+](CC(=O)[O-])CC(=O)[O-])CC(=O)[O-]
- H(+) (MNXM1; mnx:PROTON), H, charge 1, SMILES [H+]
- O2 (MNXM735438; chebi:15379), O2, charge 0, SMILES O=O
- FMN (MNXM1364147; chebi:17621), C17H21N4O9P, charge 0, SMILES CC1=C(C)C=C2C(=C1)N=C1C(=O)NC(=O)N=C1N2C[C@H](O)[C@H](O)[C@H](O)COP(=O)(O)O
- ethylenediaminetriacetate (MNXM162472; chebi:131921), C8H12N2O6, charge -2, SMILES O=C([O-])CNCC[NH+](CC(=O)[O-])CC(=O)[O-]
- glyoxylate (MNXM69; chebi:36655), C2HO3, charge -1, SMILES O=CC(=O)[O-]
- H2O (WATER; mnx:WATER), H2O, charge 0, SMILES [H]O[H]
EC numbers: 1.14.14.33 (ethylenediaminetetraacetate monooxygenase)

The same reaction in each source database:
- KEGG R11454 (ethylenediaminetetraacetate,FMNH2:O2 oxidoreductase (glyoxylate-forming)): EDTA + Reduced FMN + Oxygen <=> Ethylenediaminetriacetic acid + Glyoxylate + FMN + H2O
- ModelSEED rxn43806: O2 + EDTA + FMNH2 = H2O + Glyoxalate + FMN + ethylenediaminetriacetate
